The Nucleobase:Cation Symporter-1 (NCS1) Family (TC 2.A.39)
===========================================================

Transporter Classification Database family. Class 2: Electrochemical Potential-driven Transporters; subclass 2.A: Porters (uniporters, symporters, antiporters). Superfamily: APC Superfamily. 29 transport systems.

2.A.39.1.1  Cytosine permease
Example: CodB of E. coli (P0AA82) [Bacteria]
Substrates: cytosine
Protein: codB (P0AA82) - Cytosine permease - Escherichia coli (strain K12) - 12 TMS - Cell inner membrane / Multi-pass membrane protein
PMIDs: 1640834, 9278503, 16738553, 15919996
Pfam: PF02133

2.A.39.1.2  The putative hydroxymethylpyrimidine transporter, CytX (Rodionov et al. 2002)
Example: CytX of Pseudomonas putida (B1JAG2) [Bacteria]
Substrates: pyrimidine
Protein: B1JAG2 - Hydroxymethylpyrimidine transporter CytX - Pseudomonas putida (strain W619) - 12 TMS - Cell inner membrane / Multi-pass membrane protein
Pfam: PF02133

2.A.39.1.3  The putative hydroxymethylpyrimidine porter, CytX (Rodionov et al., 2002)
Example: CytX of Neisseria meningitidis (A1KWE6) [Proteobacteria, Fimicutes, Archaea]
Substrates: pyrimidine
Protein: A1KWE6 - Putative permease - neisseria meningitidis serogroup c / serotype 2a (strain atcc 700532 / fam18) - 12 TMS - Cell membrane / Multi-pass membrane protein
PMIDs: 17305430
Pfam: PF02133

2.A.39.1.4  Putative nucleobase transporter
Example: Putative nucleobase transporter of Alicyclobacillus acidocaldarius (F8IKT4) [Firmicute]
Substrates: base
Protein: F8IKT4 - Permease for cytosine/purines uracil thiamine allantoin - Alicyclobacillus acidocaldarius (strain Tc-4-1) - 12 TMS
Pfam: PF02133

2.A.39.1.5  Putative purine-cytosine permease yxlA
Example: yxlA of Bacillus subtilis [Bacilli]
Protein: yxlA (P94369) - Putative purine-cytosine permease YxlA - Bacillus subtilis (strain 168) - 12 TMS - Cell membrane / Multi-pass membrane protein
PMIDs: 8969509, 9384377
Pfam: PF02133

2.A.39.1.6  Putative transmembrane protein
Example: Putative transmembrane protein of Streptomyces coelicolor [Actinobacteria]
Protein: Q9ZBQ0 - Putative transmembrane protein - Streptomyces coelicolor (strain ATCC BAA-471 / A3(2) / M145) - 12 TMS

2.A.39.1.7  Putative transmembrane transport protein
Example: Putative transmembrane transport protein of Streptomyces coelicolor [Actinobacteria]
Protein: O86506 - Putative transmembrane transport protein - Streptomyces coelicolor (strain ATCC BAA-471 / A3(2) / M145) - 12 TMS

2.A.39.2.1  Cytosine-purine permease
Example: Fcy2 of Saccharomyces cerevisiae (P17064) [Yeast]
Protein: FCY2 (P17064) - Purine-cytosine permease FCY2 - Saccharomyces cerevisiae (strain ATCC 204508 / S288c) (Baker's yeast) - 12 TMS - Membrane / Multi-pass membrane protein
PMIDs: 2191181, 9169868, 6300123, 7762297, 14562106, 15665377, 16847258
Pfam: PF02133

2.A.39.2.2  The vitamin B6:H+ symporter, Tpn1 (pyridoxine, pyridoxal and pyridoxamine are substrates) (Stolz and Vielreicher, 2003)
Example: Tpn1 of Saccharomyces cerevisiae (P53099) [Yeast]
Substrates: hydron, pyridoxal, pyridoxine, pyridoxine, pyridoxamine
Protein: TPN1 (P53099) - Vitamin B6 transporter TPN1 - Saccharomyces cerevisiae (strain ATCC 204508 / S288c) (Baker's yeast) - 12 TMS - Membrane / Multi-pass membrane protein
PMIDs: 12649274, 9046087, 9169869, 16847258
Pfam: PF02133

2.A.39.2.3  The hypoxanthine/adenine/guanine (purine) transporter, Fcy21 (Goudela et al., 2006)
Example: Fcy21 of Candida albicans (Q708J7) [Yeast]
Substrates: adenine, guanine, hypoxanthine
Protein: Q708J7 - Putative purine-cytosine permease aka Fcy21 - Candida albicans (Yeast) - 12 TMS - Membrane / Multi-pass membrane protein
PMIDs: 15504867
Pfam: PF02133

2.A.39.2.4  The cytosine-purine-scavenging protein, FcyB (low capacity, high affinity; 45% identical and maybe orthologous to the yeast purine-cytosine protein (2.A.39.2.3) (Vlanti and Diallinas 2008). Substrate docking and mutational analyses have revealed residues essential for specificity and function (Krypotou et al. 2012). The substrate specificities and phylogenies of members of the NCS1 family have been reported (Krypotou et al. 2015).
Example: FycB of Aspergillus nidulans (B1PXD0) [Fungi]
Protein: fcyB (B1PXD0) - Purine-cytosine permease fcyB - Aspergillus nidulans (strain FGSC A4 / ATCC 38163 / CBS 112.46 / NRRL 194 / M139) (Emericella nidulans) - 12 TMS - Membrane / Multi-pass membrane protein
PMIDs: 18384518
Pfam: PF02133

2.A.39.3.1  Allantoin permease
Example: Dal4 of Saccharomyces cerevisiae [Yeast]
Substrates: allantoin
Protein: DAL4 (Q04895) - Allantoin permease - Saccharomyces cerevisiae (strain ATCC 204508 / S288c) (Baker's yeast) - 13 TMS - Membrane / Multi-pass membrane protein
PMIDs: 1293888, 9169870, 16847258
Pfam: PF02133

2.A.39.3.2  Uracil/uridine permease
Example: Fur4 of Saccharomyces cerevisiae [Yeast]
Substrates: uridine, uracil
Protein: FUR4 (P05316) - Uracil permease - Saccharomyces cerevisiae (strain ATCC 204508 / S288c) (Baker's yeast) - 13 TMS - Membrane / Multi-pass membrane protein
PMIDs: 3276521, 8091864, 7813418, 18407956
Pfam: PF02133

2.A.39.3.3  Uridine (nucleoside; fluorouridine; not uracil or allantoin) permease, Fui1 (Uridine:H+ (1:1) symporter) (inhibited by analogues with modifications at positions C5') (Zhang et al., 2006)
Example: Fui1 (YBL042; YBC2) of Saccharomyces cerevisiae [Yeast]
Substrates: hydron, uridine, 5-fluorouridine
Protein: FUI1 (P38196) - Uridine permease - Saccharomyces cerevisiae (strain ATCC 204508 / S288c) (Baker's yeast) - 12 TMS - Membrane / Multi-pass membrane protein
PMIDs: 7871888, 7813418, 9485596, 10827169, 16847258, 17330950, 18407956
Pfam: PF02133

2.A.39.3.4  Allantoin permease, PucI, with 12 TMSs and both N- and C-termini on the inside. PucI transports allantoin with a Km of 24 mμM, but recognizes some additional hydantoin compounds, including hydantoin itself, and to a lesser extent a range of nucleobases and nucleosides (Ma et al. 2016).
Example: PucI (YwoE) of Bacillus subtilis [Bacteria]
Substrates: allantoin
Protein: pucI (P94575) - Allantoin permease - Bacillus subtilis (strain 168) - 12 TMS - Cell membrane / Multi-pass membrane protein
PMIDs: 9353933, 9384377, 11344136
Pfam: PF02133

2.A.39.3.5  The probable hydantoin permease, HyuP (most similar to the hydantoin transporter of Microbacterium liquefaciens; Suzuki and Henderson, 2006)
Example: HyuP of Arthrobacter aurescens (Q9F467) [Bacteria]
Substrates: hydantoin
Protein: Q9F467 - HyuP - Arthrobacter aurescens - 12 TMS - Cytoplasm
PMIDs: 10949312
Pfam: PF02133

2.A.39.3.6  The benzyl-hydantoin:cation symporter-1, Mhp1 (84% identical to 2.A.39.3.5). The 3-d structures in the open and closed states (2.85 Å resolution) are known (Weyand et al., 2008). Models of the ion-coupled coonformational cycle have been proposed (Kazmier et al. 2014).
Example: Mhp1 of Microbacterium liguefaciens (2JLN_A) (210060745) [Bacteria]
Substrates: cation, base
Protein: hyuP (D6R8X8) - Hydantoin permease - Microbacterium maritypicum (Microbacterium liquefaciens) - 12 TMS
Structures: 2JLN, 2X79, 4D1A, 4D1B, 4D1C, 4D1D
PMIDs: 20413494
Pfam: PF02133

2.A.39.3.7  Uracil permease
Example: Fur4 of Schizosaccharomyces pombe [Yeast]
Substrates: uracil
Protein: fur4 (Q10279) - Uracil permease - Schizosaccharomyces pombe (strain 972 / ATCC 24843) (Fission yeast) - 13 TMS - Membrane / Multi-pass membrane protein
PMIDs: 9730284, 11859360, 18257517
Pfam: PF02133

2.A.39.3.8  Allantoin permease; encoded in an operon with allantoinase and other degradative enzymes (Moraes and Reithmeier 2012).
Example: YbbW of Escherichia coli [Bacteria]
Substrates: allantoin
Protein: ybbW (P75712) - Putative allantoin permease - Escherichia coli (strain K12) - 12 TMS - Cell inner membrane / Multi-pass membrane protein
PMIDs: 10601204, 9278503, 16738553, 15919996
Pfam: PF02133

2.A.39.3.9  NCS-1 homologue of unknown function and of 652 aas with 14 TMSs in a 2 + 2 + 2... arrangment.
Example: NCS-1 homologue of Galdieria sulphuraria [Red Algae]
Protein: Gasu_60960 (M2X8U9) - Nucleobase:cation symporter-1, NCS1 family - Galdieria sulphuraria (Red alga) - 14 TMS

2.A.39.3.10  Uracil uptake porter, FurD of 544 aas (Krypotou et al. 2015).
Example: FurD of Emericella nidulans (Aspergillus nidulans) [Fungi]
Substrates: uracil
Protein: A6N844 - Uracil transporter FurD - Emericella nidulans - 13 TMS

2.A.39.3.11  Purine/uracil uptake porter of 599 aas and 12 TMSs, NCS1 or PLUTO. Nucleobase:proton symporter that facilitates the uptake of nucleobases in the cells. Can transport adenine, guanine and uracil (Witz et al. 2014). Contributes to uracil import into plastids for plastidic uracil salvage which is essential for plant growth and development (Witz et al. 2012).
Example: PLUTO of Arabidopsis thaliana (Mouse-ear cress)
Substrates: hydron, adenine, guanine, uracil
Protein: NCS1 (Q9LZD0) - Purine-uracil permease NCS1 - Arabidopsis thaliana (Mouse-ear cress) - 12 TMS - Plastid

2.A.39.3.12  NCS1 of 540 aas and 12 TMSs. Transports adenine, guanine, hypoxanthine, cytosine, and allantoin and competitively binds xanthine and uric acid. The closely related Zea mays NCS1 transports adenine, guanine, and cytosine and competitively binds, 5-fluorocytosine, hypoxanthine, xanthine, and uric acid. The differences in these NCS1 profiles are due to a limited number of amino acid differences (Rapp et al. 2016).
Example: NCS1 of Setaria viridis (Green bristlegrass) (Setaria italica subsp. viridis)
Substrates: cytosine, flucytosine, allantoin, adenine, guanine, 7,9-dihydro-1H-purine-2,6,8(3H)-trione, hypoxanthine, 9H-xanthine
Protein: V9SBV7 - Nucleobase cation symporter 1 - Setaria viridis (Green bristlegrass) - 12 TMS

2.A.39.3.13  Uracil-specific permease of 581 aas and 11 or 12 TMSs. FUR4. Deletion of the FUR4 gene confers resistance to 5-fluorouracil as well as cross-resistance to triazoles and imidazole antifungal agents when they are used simultaneously with 5-fluorouracil although the nucleobase transporters are not involved in azole uptake. Only fluorinated pyrimidines, not pyrimidines themselves, are able to promote cross-resistance to azoles by both the salvage and the de novo pathway of pyrimidine synthesis. Subinhibitory doses of 5-fluorocytosine, 5-fluorouracil, and 5-fluorouridine also trigger resistance to fluconazole in susceptible wild-type strains of C. lusitaniae and of different Candida species. Thus, intracellular fluorinated nucleotides play a role in azole resistance, either by preventing azoles from targeting the catalytic site of lanosterol 14-alpha-demethylase or by acting as a molecular switch for the triggering of efflux transport (Gabriel et al. 2014; ).
Example: FUR4 of Clavispora lusitaniae (Candida lusitaniae)
Substrates: uracil
Protein: R9WAS9 - Uracil permease - Clavispora lusitaniae - 11 TMS

2.A.39.3.14  NCS1 of 528 aas and 12 TMSs. Transporter of adenine, guanine, uracil and allantoin (Schein et al. 2013).
Example: NCS1 of Chlamydomonas reinhardtii (Chlamydomonas smithii)
Substrates: allantoin, adenine, guanine, uracil
Protein: A8J166 - Predicted protein - Chlamydomonas reinhardtii - 12 TMS

2.A.39.3.15  Uptake porter for allantoin, uric acid (urate) and uracil and related analyogues, FurE of 527 aas and 12 TMSs. Evidence has been presented that both the C- and/or N-terminal domains are involved in intramolecular dynamics critical for substrate selection (Papadaki et al. 2017).
Example: FurE of Emericella nidulans (Aspergillus nidulans)
Substrates: allantoin, uracil, 7,9-dihydro-1H-purine-2,6,8(3H)-trione
Protein: ANIA_08416 (Q5ATG4) - Uncharacterized protein - Emericella nidulans (strain FGSC A4 / ATCC 38163 / CBS 112.46 / NRRL 194 / M139) - 12 TMS

2.A.39.4.1  Thiamine permease, Thi10
Example: Thi10 of Saccharomyces cerevisiae [Yeast]
Substrates: thiamine(1+)
Protein: THI7 (Q05998) - Thiamine transporter - Saccharomyces cerevisiae (strain ATCC 204508 / S288c) (Baker's yeast) - 12 TMS - Membrane / Multi-pass membrane protein
PMIDs: 9235906, 9169871, 14562106, 12872131, 16847258, 18407956
Pfam: PF02133

2.A.39.4.2  The nicotinamide riboside transporter, Nrt1 (Belenky et al., 2008)
Example: Nrt1 of Saccharomyces cerevisiae (Q08485) [Yeast]
Substrates: N-ribosylnicotinamide
Protein: NRT1 (Q08485) - Nicotinamide riboside transporter 1 - Saccharomyces cerevisiae (strain ATCC 204508 / S288c) (Baker's yeast) - 12 TMS - Membrane / Multi-pass membrane protein
PMIDs: 9133743, 9169874, 18407956
Pfam: PF02133

2.A.39.5.1  The putative mannitol porter, MtlP (Rodionov et al. 2010).
Example: MtlP of Shewanella frigidimarina (Q082R8) [Proteobacteria]
Substrates: D-mannitol
Protein: SFRI_RS09775 (Q082R8) - Putative nucleoside transport protein - shewanella frigidimarina (strain ncimb 400) - 14 TMS - Membrane / Multi-pass membrane protein